Regulator: GAS6
Type: protein
Organism: Homo sapiens
Identifier: Q14393
Protein name: Growth arrest-specific protein 6

Targets:
GAS6 up-regulates the activity of AXL by binding. PMID 35022267
GAS6 up-regulates AXL by binding. PMID 16362042, PMID 7867073
GAS6 up-regulates MERTK by binding. PMID 8939948
GAS6 up-regulates TYRO3 by binding. PMID 7867073